UDP-N-acetyl-alpha-D-glucosamine biosynthesis in Halorhodospira halophila (strain DSM 244 / SL1) (Ectothiorhodospira halophila (strain DSM 244 / SL1))

Class: Nucleotide-sugar biosynthesis

Sub-pathway: N-acetyl-alpha-D-glucosamine 1-phosphate from alpha-D-glucosamine 6-phosphate (route II)
Step 2 of 2: Bifunctional protein GlmU, gene glmU (Hhal_2428), UniProt A1WZS9, EC 2.7.7.23, 2.3.1.157
  alpha-D-glucosamine 1-phosphate + acetyl-CoA = N-acetyl-alpha-D-glucosamine 1-phosphate + CoA + H(+) [RHEA:13725]
  N-acetyl-alpha-D-glucosamine 1-phosphate + UTP + H(+) = UDP-N-acetyl-alpha-D-glucosamine + diphosphate [RHEA:13509]
  Cofactors: Mg(2+)
  Location: Cytoplasm
  Function: Catalyzes the last two sequential reactions in the de novo biosynthetic pathway for UDP-N-acetylglucosamine (UDP-GlcNAc). The C-terminal domain catalyzes the transfer of acetyl group from acetyl coenzyme A to glucosamine-1-phosphate (GlcN-1-P) to produce N-acetylglucosamine-1-phosphate (GlcNAc-1-P), which is converted into UDP-GlcNAc by the transfer of uridine 5-monophosphate (from uridine 5-triphosphate), a reaction catalyzed by the N-terminal domain.
  Evidence for the pathway: by sequence model

Sub-pathway: UDP-N-acetyl-alpha-D-glucosamine from N-acetyl-alpha-D-glucosamine 1-phosphate
Step 1 of 1: Bifunctional protein GlmU, gene glmU (Hhal_2428), UniProt A1WZS9, EC 2.7.7.23, 2.3.1.157
  alpha-D-glucosamine 1-phosphate + acetyl-CoA = N-acetyl-alpha-D-glucosamine 1-phosphate + CoA + H(+) [RHEA:13725]
  N-acetyl-alpha-D-glucosamine 1-phosphate + UTP + H(+) = UDP-N-acetyl-alpha-D-glucosamine + diphosphate [RHEA:13509]
  Cofactors: Mg(2+)
  Location: Cytoplasm
  Function: Catalyzes the last two sequential reactions in the de novo biosynthetic pathway for UDP-N-acetylglucosamine (UDP-GlcNAc). The C-terminal domain catalyzes the transfer of acetyl group from acetyl coenzyme A to glucosamine-1-phosphate (GlcN-1-P) to produce N-acetylglucosamine-1-phosphate (GlcNAc-1-P), which is converted into UDP-GlcNAc by the transfer of uridine 5-monophosphate (from uridine 5-triphosphate), a reaction catalyzed by the N-terminal domain.
  Evidence for the pathway: by sequence model
